Organism: Homo sapiens
Source: CORUM
Cell line: COS-7 cells
Purification: coimmunoprecipitation
Reference: PMID 12805287

Subunits (1):
- SLC6A2 (solute carrier family 6 member 2): Sodium-dependent noradrenaline transporter

Complex: SLC6A2 homooligomer
The norepinephrine transporter (NET) (SLC6A2) mediates reuptake of norepinephrine released from neurons, and, as such, it is an important regulator of noradrenergic neurotransmission. Experiments to determine oligomerization as a potential mechanism of the dominant-negative effect demonstrated that hNET-A457P (mutant) (SLC6A2-A457P) coimmunoprecipitates with, and diminishes surface expression of, hNET-wt (SLC6A2-wt).
Functions: monoamine transmembrane transporter activity; norepinephrine transport; norepinephrine uptake
Drugs: Monoamine reuptake inhibitors like amoxapine, amphetamine, atomoxetine, desipramine, L-amphetamine, maprotiline, mazindol, mianserin, mirtazapine, nisoxetine, nortriptyline, methylphenidate, nomifensine, and reboxetine inhibit activity of SLC6A2 (PMID: 25810948).
